Organism: Caulobacter crescentus CB15
Source: RegPrecise 3
Regulator type: RNA regulatory element
Size: 1 genes in 1 operons
Method: comparative genomics reconstruction; positions are relative to the first gene's start codon

Regulated operons:
Operon ykkC
  Element: GGCGCGGGGACGACC... at -68 (score 46.5)
  ykkC (CC3443): Quaternary ammonium compound-resistance protein sugE

Regulon: mini-ykkC regulon
Biological process: Multidrug resistance
Regulator family: RF01068
Regulog: mini-ykkC - Caulobacterales
